Pathway: betaine biosynthesis via choline pathway
Organism: Xanthomonas citri pv. citri (strain 306)

Class: Amine and polyamine biosynthesis

Sub-pathway: betaine aldehyde from choline (cytochrome c reductase route)
Step 1 of 1: Oxygen-dependent choline dehydrogenase, gene betA (XAC0718), UniProt Q8PPG8, EC 1.1.99.1, 1.2.1.8
  choline + A = betaine aldehyde + AH2 [RHEA:17433]
  betaine aldehyde + NAD(+) + H2O = glycine betaine + NADH + 2 H(+) [RHEA:15305]
  Cofactors: FAD
  Function: Involved in the biosynthesis of the osmoprotectant glycine betaine. Catalyzes the oxidation of choline to betaine aldehyde and betaine aldehyde to glycine betaine at the same rate.
  Evidence for the pathway: by sequence model

Sub-pathway: betaine from betaine aldehyde
Step 1 of 1: Betaine aldehyde dehydrogenase, gene betB (XAC0719), UniProt Q8PPG7, EC 1.2.1.8
  betaine aldehyde + NAD(+) + H2O => glycine betaine + NADH + 2 H(+) [RHEA:15305]
  Cofactors: K(+)
  Evidence for the pathway: by sequence model
